# Copper
Organism: Homo sapiens
Source: UniProt keyword, keyword

Members (70):
AFP, AHCY, ALB, AOC1, AOC2, AOC3, APLP1, APLP2, APP, ATOX1, ATP7A, ATP7B, CCS, CMC1, COMMD1, COX11, COX17, CUTC, DBH, ENOX1, ENOX2, F5, GPC1, HEPHL1, HRG, LOX, LOXL1, LOXL2, LOXL3, LOXL4, MOXD1, MOXD2P, MT-CO1, MT-CO2, MT1A, MT1B, MT1E, MT1F, MT1G, MT1H, MT1L, MT1M, MT1X, MT3, MT4, MUC2, MUC5AC, MUC5B, OR4E2, PAM
PARK7, PRND, PRNP, S100A12, S100A13, S100A5, SCO1, SCO2, SLC31A1, SLC31A2, SNCA, SOD1, SOD3, SPARC, STEAP2, STEAP3, STEAP4, SUMF1, TYR, TYRP1